imetit
Mus musculus, Comparative Toxicogenomics Database, MeSH C077430

Interactions in context:
- imetit binds to and results in increased activity of HRH3 protein (PMID 12706455)
- [imetit binds to and results in increased activity of HRH3 protein] which results in increased transport of Calcium (PMID 12706455)
